Xylose (cpd00154) in ModelSEED biochemistry

formula C5H10O5, charge 0, mass 150.0; SMILES OC1OC[C@@H](O)[C@H](O)[C@H]1O; InChIKey SRBFZHDQGSBBOR-IOVATXLUSA-N

Synonyms: (3R,4S,5R)-tetrahydro-2H-pyran-2,3,4,5-tetrol; D-(+)-Xylose; D-(+)-xylose; D-Xylopyranose; D-Xylose; D-xylopentose; D-xylopyranose; WURCS=2.0/1,1,0/[a212h-1x_1-5]/1/

KEGG C00181; MetaCyc D-Xylopyranose; ChEBI 53455; BiGG xyl__D

Formed in:
- NADP + Xylitol <=> NADPH + H+ + Xylose (rxn01043, EC 1.1.1.21, 1.1.1.307)
- O2 + Xylitol => H2O2 + Xylose (rxn04950, EC 1.1.3.41)
- H2O [inside] + ATP [inside] + Xylose [outside] => ADP [inside] + Phosphate [inside] + H+ [inside] + Xylose [inside] (rxn05167)
- H+ [outside] + Xylose [outside] <=> H+ [inside] + Xylose [inside] (rxn05671)
- H2O => Xylose (rxn06000, EC 3.2.1.37)
- Xylose [inside] <=> Xylose [outside] (rxn09385)
- H2O + 1,4-beta-D-Xylan <=> Xylose (rxn09995, EC 3.2.1.37)
- H2O + 1,4-beta-D-Xylan <=> 2 Xylose (rxn11292)
- H2O + Xylobiose <=> 2 Xylose (rxn11293)
- NAD + Xylitol <=> NADH + H+ + Xylose (rxn16319, EC 1.1.1.307)
- Glucuronoarabinoxylans <=> Xylose + L-Arabinofuranose + GLUCURONATE (rxn40601)
- H2O + ginsenoside Rb3 <=> Xylose + ginsenoside Rd (rxn41120, EC 3.2.1.195)
- H2O + ginsenoside R1 <=> Xylose + Sanchinoside C1 (rxn45812)
- D-Xylose <=> Xylose (rxn46630)
- 2 H2O + ginsenoside R1 => D-Glucose + Xylose + Ginsenoside F1 (rxn47290)
- 2 H2O + ginsenoside Rb3 <=> D-Glucose + Xylose + ginsenoside F2 (rxn48257)
- H2O + (20S)-ginsenoside R1 <=> Xylose + Sanchinoside C1 (rxn51245)
- D-xylofuranose <=> Xylose (rxn57319)
Consumed in:
- NAD + Xylose <=> NADH + H+ + D-Xylonolactone (rxn01041, EC 1.1.1.121, 1.1.1.175)
- NADP + Xylose <=> NADPH + H+ + D-Xylonolactone (rxn01042, EC 1.1.1.179)
- Xylose <=> D-Lyxulose (rxn01044, EC 5.3.1.5)
- Xylose <=> beta-D-Xylose (rxn11288)
- Xylose <=> D-Xylose_biomass (rxn31112)
- 0.144 Galactose + 0.3 D-Mannose + 1.248 Xylose + 0.166 Glucuronate + 0.548 D-Arabinose + 0.166 D-Galacturonate + 3.253 alpha-D-Glucose <=> Hemicellulose (rxn31594)
- Xylose <=> C00181_biomass (rxn31641)
- Xylose + NAD-P-OR-NOP <=> H+ + D-Xylonolactone + NADH-P-OR-NOP (rxn43824)
- O2 + Xylose => H2O2 + D-Xylonolactone (rxn54644)
- NADP + Xylose <=> NADPH + H+ + D-Xylono-1,4-lactone (rxn58872)